Organism: Salmonella typhimurium (strain LT2 / SGSC1412 / ATCC 700720)

Sub-pathway: S-adenosyl-L-methionine from L-methionine
Step 1 of 1: S-adenosylmethionine synthase, gene metK (STM3090), UniProt P66764, EC 2.5.1.6
  L-methionine + ATP + H2O = S-adenosyl-L-methionine + phosphate + diphosphate [RHEA:21080]
  Cofactors: Mg(2+), K(+)
  Location: Cytoplasm
  Evidence for the pathway: by sequence model

Pathway: S-adenosyl-L-methionine biosynthesis (amino-acid biosynthesis) in Salmonella typhimurium (strain LT2 / SGSC1412 / ATCC 700720).
